solute carrier family 25 (mitochondrial oxoglutarate transporter), member 11
KEGG ortholog K15104
Symbol: SLC25A11, OGC

[Diseases]
  Pheochromocytoma/paraganglioma syndrome (H02538)

[Functional classification]
  KEGG Orthology (KO) > Brite Hierarchies > Protein families: signaling and cellular processes > Transporters
  Transporters > Solute carrier family (SLC) > SLC25: Mitochondrial carrier

[Genes in model organisms]
  Homo sapiens (human): SLC25A11
  Mus musculus (house mouse): Slc25a11
  Drosophila melanogaster (fruit fly): CG18418, CG1907, CG7514
  Caenorhabditis elegans (nematode): misc-1
  Arabidopsis thaliana (thale cress): UCP5, AT5G19760
  Rattus norvegicus (rat): Slc25a11
  Danio rerio (zebrafish): slc25a11
  Oryza sativa japonica (Japanese rice): 4338082, 4345841, 4347309, 4350398

[Cross-references]
  GO: 0015367
  TC: 2.A.29.2.1 2.A.29.2.9

[References]
  Coll O et al. Sensitivity of the 2-oxoglutarate carrier to alcohol intake contributes to mitochondrial glutathione depletion. Hepatology 38:692-702 (2003) doi:10.1053/jhep.2003.50351
